EP300-MDM2-TP53 complex
Homo sapiens, CORUM

MDM2 inhibits p300-mediated p53 acetylation and activation by forming a ternary complex with the two proteins (PMID: 11070080).

Synonyms: p300-MDM2-p53 protein complex
Functions: nucleus; regulation of DNA-templated transcription; enzyme regulator activity; regulation of catalytic activity; regulation of RNA biosynthetic process
Cell line: HeLa cells
Purification: chromatography technology; western blot
Reference: PMID 11070080

Subunits (3):
- EP300 (EP300 lysine acetyltransferase): Histone acetyltransferase p300
- TP53 (tumor protein p53): Cellular tumor antigen p53
- MDM2 (MDM2 proto-oncogene): E3 ubiquitin-protein ligase Mdm2
